EC 1.2.1.44: cinnamoyl-CoA reductase (BRENDA) (part 2 of 5)
Reaction: cinnamaldehyde + CoA + NADP+ = cinnamoyl-CoA + NADPH + H+

Protein in Arabidopsis thaliana: studied in [Lauvergeat 2001, Baltas 2005, Xue 2015]; Arabidopsis thaliana irregular xylem 4 (irx4) mutant [Laskar 2006]; CCR1 (Q9S9N9) [Ralph 2008]; ecotype Columbia [Mir Derikvand 2008]; ecotype Columbia-0 [De Meester 2018]
Natural substrates and products in Arabidopsis thaliana: cinnamaldehyde + CoA + NADP+ -> cinnamoyl-CoA + NADPH + H+ [Laskar 2006, Baltas 2005]; cinnamoyl-CoA + NADPH + H+ <=> cinnamaldehyde + CoA + NADP+ [Xue 2015]; feruloyl-CoA + NADPH + H+ <=> coniferaldehyde + CoA + NADP+ (best substrate) [Xue 2015]; cinnamoyl-CoA + NADPH + H+ -> cinnamaldehyde + CoA + NADP+ [De Meester 2018]
Substrates and products in Arabidopsis thaliana: caffeoyl-CoA + NADPH -> caffeic aldehyde + CoA + NADP+ [Lauvergeat 2001]; cinnamoyl-CoA + NADPH -> cinnamaldehyde + CoA + NADP+ [Lauvergeat 2001]; feruloyl-CoA + NADPH -> ferulic aldehyde + CoA + NADP+ [Lauvergeat 2001]; sinapoyl-CoA + NADPH -> sinapic aldehyde + CoA + NADP+ [Lauvergeat 2001]; feruloyl-CoA + NADPH + H+ -> coniferaldehyde + CoA + NADP+ [Baltas 2005]; p-coumaroyl-CoA + NADPH + H+ -> p-coumaraldehyde + CoA + NADP+ [Baltas 2005]; sinapoyl-CoA + NADPH + H+ -> sinapaldehyde + CoA + NADP+ [Baltas 2005]
Cofactors in Arabidopsis thaliana: CoA [Laskar 2006]; NADPH [Laskar 2006, Baltas 2005, Xue 2015, De Meester 2018]
Inhibitors (-) in Arabidopsis thaliana: S-[2-(acetylamino)ethyl] O-ethyl [(E)-2-(3,4-dimethoxyphenyl)ethenyl]phosphonothioate [Baltas 2005]; S-[2-(acetylamino)ethyl] O-ethyl [(E)-2-(4-hydroxy-3,5-dimethoxyphenyl)ethenyl]phosphonothioate [Baltas 2005]; S-[2-(acetylamino)ethyl] O-ethyl [(E)-2-(4-hydroxy-3-methoxyphenyl)ethenyl]phosphonothioate [Baltas 2005]; S-[2-(acetylamino)ethyl] O-ethyl [(E)-2-(4-hydroxyphenyl)ethenyl]phosphonothioate [Baltas 2005]; S-[2-(acetylamino)ethyl] O-ethyl [(E)-2-(4-methoxyphenyl)ethenyl]phosphonothioate [Baltas 2005]
Ki in Arabidopsis thaliana: 0.0044 mM for S-[2-(acetylamino)ethyl] O-ethyl [(E)-2-(4-hydroxy-3-methoxyphenyl)ethenyl]phosphonothioate (with feruloyl-CoA as substrate, noncompetitive inhibition) [Baltas 2005]; 0.0071 mM for S-[2-(acetylamino)ethyl] O-ethyl [(E)-2-(4-hydroxy-3,5-dimethoxyphenyl)ethenyl]phosphonothioate (with sinapoyl-CoA as substrate, noncompetitive inhibition) [Baltas 2005]; 0.031 mM for S-[2-(acetylamino)ethyl] O-ethyl [(E)-2-(3,4-dimethoxyphenyl)ethenyl]phosphonothioate (with feruloyl-CoA as substrate, uncompetitive inhibition) [Baltas 2005]; 0.055 mM for S-[2-(acetylamino)ethyl] O-ethyl [(E)-2-(4-hydroxy-3,5-dimethoxyphenyl)ethenyl]phosphonothioate (with feruloyl-CoA as substrate, uncompetitive inhibition) [Baltas 2005]; 0.057 mM for S-[2-(acetylamino)ethyl] O-ethyl [(E)-2-(4-hydroxy-3-methoxyphenyl)ethenyl]phosphonothioate (with sinapoyl-CoA as substrate, noncompetitive inhibition) [Baltas 2005]; 0.068 mM for S-[2-(acetylamino)ethyl] O-ethyl [(E)-2-(4-methoxyphenyl)ethenyl]phosphonothioate (with sinapoyl-CoA as substrate, noncompetitive inhibition) [Baltas 2005]; 0.156 mM for S-[2-(acetylamino)ethyl] O-ethyl [(E)-2-(3,4-dimethoxyphenyl)ethenyl]phosphonothioate (with sinapoyl-CoA as substrate, uncompetitive inhibition) [Baltas 2005]; 0.212 mM for S-[2-(acetylamino)ethyl] O-ethyl [(E)-2-(4-hydroxyphenyl)ethenyl]phosphonothioate (with sinapoyl-CoA as substrate, uncompetitive inhibition) [Baltas 2005]; 0.29 mM for S-[2-(acetylamino)ethyl] O-ethyl [(E)-2-(4-methoxyphenyl)ethenyl]phosphonothioate (with feruloyl-CoA as substrate, uncompetitive inhibition) [Baltas 2005]; 0.422 mM for S-[2-(acetylamino)ethyl] O-ethyl [(E)-2-(4-hydroxyphenyl)ethenyl]phosphonothioate (with feruloyl-CoA as substrate, uncompetitive inhibition) [Baltas 2005]
KM in Arabidopsis thaliana: 0.00098 mM for feruloyl-CoA (recombinant fusion protein GST-AtCCR1) [Lauvergeat 2001]; 0.0047 mM for feruloyl-CoA (recombinant fusion protein GST-AtCCR2) [Lauvergeat 2001]; 0.00516 mM for caffeoyl-CoA (recombinant fusion protein GST-AtCCR2) [Lauvergeat 2001]; 0.00632 mM for sinapoyl-CoA (recombinant fusion protein GST-AtCCR1) [Lauvergeat 2001]; 0.0125 mM for caffeoyl-CoA (recombinant fusion protein GST-AtCCR1) [Lauvergeat 2001]; 0.0307 mM for sinapoyl-CoA (recombinant fusion protein GST-AtCCR2) [Lauvergeat 2001]; 0.00042 mM for feruloyl-CoA [Baltas 2005]; 0.00055 mM for sinapoyl-CoA [Baltas 2005]; 0.00227 mM for p-Coumaroyl-CoA [Baltas 2005]
kcat in Arabidopsis thaliana: 0.0145 s-1 for caffeoyl-CoA (recombinant fusion protein GST-AtCCR2) [Lauvergeat 2001]; 0.0363 s-1 for caffeoyl-CoA (recombinant fusion protein GST-AtCCR1) [Lauvergeat 2001]; 0.0372 s-1 for feruloyl-CoA (recombinant fusion protein GST-AtCCR2) [Lauvergeat 2001]; 0.038 s-1 for feruloyl-CoA (recombinant fusion protein GST-AtCCR1) [Lauvergeat 2001]; 0.0583 s-1 for sinapoyl-CoA (recombinant fusion protein GST-AtCCR2) [Lauvergeat 2001]; 0.0612 s-1 for sinapoyl-CoA (recombinant fusion protein GST-AtCCR1) [Lauvergeat 2001]; 1.63 s-1 for p-Coumaroyl-CoA [Baltas 2005]; 1.67 s-1 for sinapoyl-CoA [Baltas 2005]; 1.9 s-1 for feruloyl-CoA [Baltas 2005]
Function in Arabidopsis thaliana: malfunction (ccr1 mutants exhibits multiple abnormalities, including increased cell proliferation. The ccr1 phenotypes are not due to the reduced lignin content, but instead are due to the dramatically increased level of ferulic acid (FeA), an intermediate in lignin biosynthesis. The levels of reactive oxygen species (ROS) in ccr1 are markedly reduced. Reduced ferulic acid levels in plants result in an increase in ROS levels and defective cell proliferation) [Xue 2015]; physiological function (cinnamoyl CoA reductase 1 (CCR1) is a key factor involved in progressive exit from the cell proliferation phase. CCR1 catalyzes the NADPH-dependent reduction of cinnamoyl CoA esters to their corresponding cinnamaldehydes, an important step in the biosynthesis of lignin monomers. Enzyme CCR1, ferulic acid, and reactive oxygen species coordinate cell proliferation exit in normal leaf development. Ferulic acid is known to have antioxidant activity. CCR1 acts through depletion of feruclic acid to coordinate with ROS to direct exit from the cell proliferation phase during leaf development) [Xue 2015]; physiological function (vessel-specific reintroduction of isoform CCR1 in dwarfed ccr1 mutants restores vessel and xylary fiber integrity and increases biomass) [De Meester 2018]
Expression in Arabidopsis thaliana: down-regulated (soluble ferulic acid in leaf cells is closely negatively correlated with CCR1 expression) [Xue 2015]
Source tissue in Arabidopsis thaliana: flower (AtCCR1, not AtCCR 2, northern blot analysis) [Lauvergeat 2001]; leaf (AtCCR1, not AtCCR2, northern blot analysis) [Lauvergeat 2001]; leaf (strong and transient increase of AtCCR2 mRNA after inoculation with Xanthomonas campestris pv. campestris, northern blot analysis) [Lauvergeat 2001]; stem (AtCCR1, not AtCCR2, northern blot analysis) [Lauvergeat 2001]; stem (the CCR2 gene, which is not expressed in wild-type stems, is found to be expressed in the stems of two CCR1 mutants) [Mir Derikvand 2008]; xylem [Mir Derikvand 2008, De Meester 2018]; leaf (CCR1 is expressed basipetally in the leaf, CCR1 expression is developmentally regulated in leaves,overview. Leaves on day 9 show CCR1 expression strongly at the tip, mildly in the middle, and no expression at the proximal regions) [Xue 2015]; CCR1 is a developmentally regulated gene, whose basipetally ordered expression pattern perfectly matches that of exit from the cell proliferation phase during leaf development [Xue 2015]; root [Xue 2015]
Variants in Arabidopsis thaliana: in CCR-deficient plants, valuable marker compound is present in lignins, which derivates from novel structures produced when ferulic acid is incorporated into lignins [Ralph 2008]; two knockout mutants for CCR1. Both have a dwarf phenotype and a delayed senescence. At complete maturity, their inflorescence stems display a 25-35% decreased lignin level, some alterations in lignin structure with a higher frequency of resistant interunit bonds and a higher content in cell wall-bound ferulic esters. Ferulic acid-coniferyl alcohol ether dimers in cell walls show similar levels in wild-type and mutant plants. Expression of CCR2, involved in plant defense, is increased in the mutants and can account for the biosynthesis of lignins in the CCR1-knockout plants. CCR1-mutant plantlets have 3 to 4times less sinapoyl malate than controls and accumulate some feruloyl malate. The same compositional changes occurr in the rosette leaves of greenhouse-grown plants. Relative to the control, stems accumulate unusually high levels of both sinapoyl malate and feruloyl malate as well as more kaempferol glycoside [Mir Derikvand 2008]; identification and analysis of Arabidopsis thaliana mutant 'asymmetric leaves1/2 enhancer7' (ae7), which shows defective cell proliferation, ae7 has reduced numbers of cells in the leaf and root, Gene CCR1 in this mutant carries a C to T substitution in the third exon, resulting in an amino acid change from serine to phenylalanine. Mutational modification and analysis, phenotypes, overview [Xue 2015]
Molecular weight in Arabidopsis thaliana: 36600 Da (AtCCR2, predicted from gene sequence) [Lauvergeat 2001]; 37500 Da (AtCCR1, predicted from gene sequence) [Lauvergeat 2001]; 37000 Da (determined by SDS-PAGE) [Baltas 2005]
pH optimum in Arabidopsis thaliana: 6.25 (activity assay) [Baltas 2005]
Temperature optimum in Arabidopsis thaliana: 30 °C (activity assay) [Baltas 2005]
Cloning in Arabidopsis thaliana: two genes AtCCR1 and AtCCR2, localised on chromosome 1, AtCCR1 is associated with lignin biosynthesis during development, AtCCR2 is associated with the hypersensitive response to pathogen attack [Lauvergeat 2001]; two recombinant proteins expressed in Escherichia coli [Lauvergeat 2001]; into the pGEX-4T vector for expression in Escherichia coli BL21DE3 cells [Baltas 2005]; gene CCR1, the gene locus maps to chromosome 1, DNA and amino acid sequence determination and analysis [Xue 2015]
Purification in Arabidopsis thaliana: recombinant fusion proteins GST-AtCCR1 and GST-AtCCR2, expressed in Escherichia coli [Lauvergeat 2001]; using a glutathione-sepharose 4 Fast Flow column, purified GST-AtCCR1 is cleaved by thrombin to remove the GST tag [Baltas 2005]
Application in Arabidopsis thaliana: the thioacidolysis monomer 1,2,2-trithioethyl ethylguaiacol is a general marker for incorporation of ferulic acid into the lignification process, and is an indicator that can be used judiciously for CCR downregulation in a variety of plants as long as the background levels in control materials are measured [Ralph 2008]
Names used in Arabidopsis thaliana: CCR (ambiguous) [Lauvergeat 2001, Laskar 2006, Baltas 2005, Ralph 2008]; cinnamoyl-CoA reductase [Laskar 2006, Baltas 2005]; AtCCR1 [Baltas 2005]; cinnamoyl-CoA reductase 1 [Baltas 2005, Mir Derikvand 2008]; cinnamoyl CoA reductase [Ralph 2008, Xue 2015]; CCR1 [Mir Derikvand 2008, Xue 2015, De Meester 2018]; CCR2 [Mir Derikvand 2008]; cinnamoyl CoA reductase 1 [Xue 2015]; cinnamoyl-coenzyme A reductase 1 [De Meester 2018]

Protein in Sorghum bicolor: SORBI_3004G065600 (C5XWV7), SORBI_3007G141200 (C5YLL4) [Li 2016]; SORBI_3007G141200 (C5YLL4) [Sattler 2017]
Reaction and mechanism in Sorghum bicolor: cinnamaldehyde + CoA + NADP+ = cinnamoyl-CoA + NADPH + H+ (although SbCCR1 displays higher affinity for caffeoyl-CoA or 4-coumaroyl-CoA than for feruloyl-CoA, the enzyme shows significantly higher activity for the latter substrate. In the first catalytic step, pro-R hydride transfer occurs from the C4 atom of NADPH to the reactive thioester carbonyl. The resulting oxyanion is temporarily stabilized by the oxyanion hole established from the side chain hydroxyl groups of Ser149 and Tyr183. Collapse of the tetrahedral intermediate is then followed by C-S bond cleavage and protonation of the CoA thiolate, in the presence of NADP+, there is very low affinity for the CoA ester compounds, which precludes the formation of a nonproductive complex, catalytic mechanism and substrate specificity, overview) [Sattler 2017]
Natural substrates and products in Sorghum bicolor: 4-coumaroyl-CoA + NADPH + H+ -> 4-coumaraldehyde + CoA + NADP+ [Sattler 2017]; caffeoyl-CoA + NADPH + H+ -> caffealdehyde + CoA + NADP+ [Sattler 2017]; feruloyl-CoA + NADPH + H+ -> coniferaldehyde + CoA + NADP+ (best substrate) [Sattler 2017]
Substrates and products in Sorghum bicolor: although SbCCR1 displays higher affinity for caffeoyl-CoA or 4-coumaroyl-CoA than for feruloyl-CoA, the enzyme shows significantly higher activity for the latter substrate. Substrate specificity, molecular docking, overview. Thr154 of SbCCR1 and other CCRs likely confers strong substrate specificity for feruloyl-CoA over other cinnamoyl-CoA thioesters [Sattler 2017]
Cofactors in Sorghum bicolor: NADPH (dependent on) [Sattler 2017]
KM in Sorghum bicolor: thermodynamics and Michaelis-Menten kinetics [Sattler 2017]; 0.014 mM for caffeoyl-CoA (pH 6.5, 30°C, wild-type enzyme) [Sattler 2017]; 0.063 mM for feruloyl-CoA (pH 6.5, 30°C, mutant Y154Y) [Sattler 2017]; 0.07 mM for feruloyl-CoA (pH 6.5, 30°C, wild-type enzyme) [Sattler 2017]; 0.07 mM for 4-coumaroyl-CoA (pH 6.5, 30°C, mutant T154A) [Sattler 2017]; 0.1 mM for 4-coumaroyl-CoA (pH 6.5, 30°C, wild-type enzyme) [Sattler 2017]; 0.113 mM for 4-coumaroyl-CoA (pH 6.5, 30°C, mutant Y154Y) [Sattler 2017]; 0.132 mM for feruloyl-CoA (pH 6.5, 30°C, mutant Y310F) [Sattler 2017]; 0.155 mM for feruloyl-CoA (pH 6.5, 30°C, mutant T154A) [Sattler 2017]
kcat in Sorghum bicolor: 0.01 s-1 for caffeoyl-CoA (pH 6.5, 30°C, wild-type enzyme) [Sattler 2017]; 0.02 s-1 for 4-coumaroyl-CoA (pH 6.5, 30°C, mutant T154A) [Sattler 2017]; 0.05 s-1 for 4-coumaroyl-CoA (pH 6.5, 30°C, wild-type enzyme) [Sattler 2017]; 0.47 s-1 for feruloyl-CoA (pH 6.5, 30°C, mutant Y310F) [Sattler 2017]; 0.74 s-1 for feruloyl-CoA (pH 6.5, 30°C, mutant T154A) [Sattler 2017]; 3.96 s-1 for feruloyl-CoA (pH 6.5, 30°C, wild-type enzyme) [Sattler 2017]; 8.42 s-1 for 4-coumaroyl-CoA (pH 6.5, 30°C, mutant Y154Y) [Sattler 2017]; 17.24 s-1 for feruloyl-CoA (pH 6.5, 30°C, mutant Y154Y) [Sattler 2017]
kcat/KM in Sorghum bicolor: 0.3 mM-1 s-1 for 4-coumaroyl-CoA (pH 6.5, 30°C, mutant T154A) [Sattler 2017]; 0.5 mM-1 s-1 for 4-coumaroyl-CoA (pH 6.5, 30°C, wild-type enzyme) [Sattler 2017]; 0.8 mM-1 s-1 for caffeoyl-CoA (pH 6.5, 30°C, wild-type enzyme) [Sattler 2017]; 3.6 mM-1 s-1 for feruloyl-CoA (pH 6.5, 30°C, mutant Y310F) [Sattler 2017]; 4.8 mM-1 s-1 for feruloyl-CoA (pH 6.5, 30°C, mutant T154A) [Sattler 2017]; 56.6 mM-1 s-1 for feruloyl-CoA (pH 6.5, 30°C) [Sattler 2017]; 74.5 mM-1 s-1 for 4-coumaroyl-CoA (pH 6.5, 30°C, mutant Y154Y) [Sattler 2017]; 273.6 mM-1 s-1 for feruloyl-CoA (pH 6.5, 30°C, mutant Y154Y) [Sattler 2017]
Function in Sorghum bicolor: metabolism (cinnamoyl-CoA reductase (CCR) is the first enzyme in the monolignol-specific branch of the lignin biosynthetic pathway) [Li 2016]; physiological function (the enzyme is involved in drought defense) [Li 2016]; malfunction (T154Y mutation in SbCCR1 leads to broader substrate specificity and faster turnover) [Sattler 2017]; metabolism (the enzyme is involved in the the monolignol biosynthetic pathway) [Sattler 2017]; the substrate-binding domain of the SbCCR1 is surrounded by two groups of a-helices, and the floor of the substrate-binding pocket is largely composed of beta-strands. Residues T154 and Y310 ae involved in substrate binding with ferulic acid, Tyr310 binds the 4-hydroxyl of feruloyl-CoA, while Thr154 binds the 3-methoxy group of this molecule. Molecular docking and modelling, overview [Sattler 2017]; physiological function (cinnamoyl-coenzyme A reductase (CCR) catalyzes the reduction of hydroxycinnamoyl-CoA esters using NADPH to produce hydroxycinnamyl aldehyde precursors in lignin synthesis. Isozyme SbCCR2 displays greater activity toward 4-coumaroyl-CoA than does isozyme SbCCR1, which implies a role in the synthesis of defense-related lignin. CCR1 is involved in lignification of stem tissues, whereas CCR2 is involved in lignification in response to attack by pathogens) [Sattler 2017]
Expression in Sorghum bicolor: up-regulated (the enzyme is induced by drought treatment) [Li 2016]; up-regulated (the enzyme is induced by drought treatment, genes SbCCR1 and SbCCR2-2 mainly respond in the first phase of drought defense, while the SbCCR2-1 gene responds during the whole drought defense period) [Li 2016]
Localisation in Sorghum bicolor: cytoplasm [Li 2016]
Source tissue in Sorghum bicolor: leaf [Li 2016]; the highest expression levels of the three CCR genes occur in stem. The expression levels of SbCCR1 and SbCCR2-2 in stem and root are higher than in spikelet and leaf, but those of SbCCR2-1 in stem and spikelet are higher than in leaf and root. The gene copy number of SbCCR1 is significantly higher than those of SbCCR2-1 and SbCCR2-2 in root, leaf, stem and spikelet, especially in stem [Li 2016]; root [Li 2016]; spikelet [Li 2016]; stem [Li 2016]
Variants in Sorghum bicolor: T154A (the mutant enzyme displays significantly lower affinity for feruloyl-CoA compared with the wild-type enzyme) [Sattler 2017]; T154Y (the mutation in SbCCR1 leads to broader substrate specificity and faster turnover. The T154Y mutant exhibits 4.9 and 144fold increases in catalytic efficiency for feruloyl-CoA and 4-coumaroyl-CoA, respectively, over those of wild-type SbCCR1) [Sattler 2017]; Y310F (the mutant enzyme displays significantly lower affinity for feruloyl-CoA compared with the wild-type enzyme) [Sattler 2017]
Subunits in Sorghum bicolor: x * 37950, about, sequence calculation [Li 2016]; x * 38210, about, sequence calculation [Li 2016]; x * 40240, about, sequence calculation [Li 2016]; the enzyme contains an NADP binding domain, an NWYCY domain, and a substrate domain [Li 2016]; three-dimensional enzyme structure analysis and comparisons, overview [Sattler 2017]
pH optimum in Sorghum bicolor: 6.5 (assay at) [Sattler 2017]
Temperature optimum in Sorghum bicolor: 30 °C (assay at) [Sattler 2017]
pI in Sorghum bicolor: 5.47 (sequence calculation) [Li 2016]; 6.5 (sequence calculation) [Li 2016]; 8.79 (sequence calculation) [Li 2016]
Crystal structure in Sorghum bicolor: purified recombinant His-tagged enzyme in complex with NADP+, hanging drop, vapor diffusion method, mixing of 20 mg/ml protein in 20 mM Tris base, pH 7.5, 2 mM DTT, and 1 mM NADP+, with an equal volume of reservoir solution , containing 100 mM Bis-Tris, pH 6.5, and 25% w/v PEG 3350, and equilibration against reservoir solution at 4°C, X-ray diffraction structure determination and analysis at 2.35 A resolution, modelling [Sattler 2017]
Cloning in Sorghum bicolor: gene SbCCR1, DNA and amino acid sequence determination and analysis, cloning and expression in Escherichia coli strain DH5alpha, phylogenetic analysis, recombinant expression of GFP-tagged enzyme in Nicotiana benthaminana leaves via Agrobacterum tumefaciens transfection, quantitative real-time PCR enzyme expression analysis [Li 2016]; gene SbCCR2-1, DNA and amino acid sequence determination and analysis, cloning and expression in Escherichia coli strain DH5alpha, phylogenetic analysis, recombinant expression of GFP-tagged enzyme in Nicotiana benthaminana leaves via Agrobacterum tumefaciens transfection, quantitative real-time PCR enzyme expression analysis [Li 2016]; gene SbCCR2-2, DNA and amino acid sequence determination and analysis, cloning and expression in Escherichia coli strain DH5alpha, phylogenetic analysis, recombinant expression of GFP-tagged enzyme in Nicotiana benthaminana leaves via Agrobacterum tumefaciens transfection, quantitative real-time PCR enzyme expression analysis [Li 2016]; gene CCR1, recombinant His-tagged enzyme expression in Escherichia coli strain Rosetta (DE3) [Sattler 2017]
Purification in Sorghum bicolor: recombinant His-tagged enzyme CCR1 from Escherichia coli strain Rosetta (DE3) by nickel affinity chromatography, anion exchange chromatography, and dialysis [Sattler 2017]
Names used in Sorghum bicolor: CCR [Li 2016, Sattler 2017]; SbCCR1 [Li 2016, Sattler 2017]; SbCCR2-1 [Li 2016]; SbCCR2-2 [Li 2016]

Protein in Oryza sativa Japonica Group: CCR1 (Q6K9A2) (cultivar Nipponbare) [Ponniah 2017]; cultivar Dongjin [Park 2017]
Natural substrates and products in Oryza sativa Japonica Group: cinnamoyl-CoA + NADPH + H+ -> cinnamaldehyde + CoA + NADP+ [Park 2017]
Substrates and products in Oryza sativa Japonica Group: 4-coumaroyl-CoA + NADPH + H+ -> 4-coumaraldehyde + CoA + NADP+ [Park 2017]; feruloyl-CoA + NADPH + H+ -> coniferaldehyde + CoA + NADP+ [Park 2017]; sinapoyl-CoA + NADPH + H+ -> sinapaldehyde + CoA + NADP+ [Park 2017]
Cofactors in Oryza sativa Japonica Group: NADPH [Park 2017]
KM in Oryza sativa Japonica Group: 0.0027 mM for feruloyl-CoA (isoform CCR21, at pH 6.3 and 30°C) [Park 2017]; 0.0102 mM for sinapoyl-CoA (isoform CCR21, at pH 6.3 and 30°C) [Park 2017]; 0.01571 mM for feruloyl-CoA (isoform CCR20, at pH 6.3 and 30°C) [Park 2017]; 0.01636 mM for 4-coumaroyl-CoA (isoform CCR21, at pH 6.3 and 30°C) [Park 2017]; 0.02334 mM for sinapoyl-CoA (isoform CCR20, at pH 6.3 and 30°C) [Park 2017]; 0.02408 mM for 4-coumaroyl-CoA (isoform CCR20, at pH 6.3 and 30°C) [Park 2017]; 0.02685 mM for feruloyl-CoA (isoform CCR19, at pH 6.3 and 30°C) [Park 2017]; 0.03666 mM for 4-coumaroyl-CoA (isoform CCR19, at pH 6.3 and 30°C) [Park 2017]; 0.06254 mM for sinapoyl-CoA (isoform CCR19, at pH 6.3 and 30°C) [Park 2017]
kcat in Oryza sativa Japonica Group: 0.012 s-1 for sinapoyl-CoA (isoform CCR21, at pH 6.3 and 30°C) [Park 2017]; 0.019 s-1 for 4-coumaroyl-CoA (isoform CCR21, at pH 6.3 and 30°C) [Park 2017]; 0.027 s-1 for feruloyl-CoA (isoform CCR21, at pH 6.3 and 30°C) [Park 2017]; 0.094 s-1 for sinapoyl-CoA (isoform CCR20, at pH 6.3 and 30°C) [Park 2017]; 0.129 s-1 for 4-coumaroyl-CoA (isoform CCR20, at pH 6.3 and 30°C) [Park 2017]; 0.191 s-1 for feruloyl-CoA (isoform CCR19, at pH 6.3 and 30°C) [Park 2017]; 0.353 s-1 for 4-coumaroyl-CoA (isoform CCR19, at pH 6.3 and 30°C) [Park 2017]; 0.377 s-1 for feruloyl-CoA (isoform CCR20, at pH 6.3 and 30°C) [Park 2017]; 0.57 s-1 for sinapoyl-CoA (isoform CCR19, at pH 6.3 and 30°C) [Park 2017]
kcat/KM in Oryza sativa Japonica Group: 1.17 mM-1 s-1 for sinapoyl-CoA (isoform CCR21, at pH 6.3 and 30°C) [Park 2017]; 1.33 mM-1 s-1 for 4-coumaroyl-CoA (isoform CCR21, at pH 6.3 and 30°C) [Park 2017]; 4 mM-1 s-1 for sinapoyl-CoA (isoform CCR20, at pH 6.3 and 30°C) [Park 2017]; 5.33 mM-1 s-1 for 4-coumaroyl-CoA (isoform CCR20, at pH 6.3 and 30°C) [Park 2017]; 7.17 mM-1 s-1 for feruloyl-CoA (isoform CCR19, at pH 6.3 and 30°C) [Park 2017]; 9.17 mM-1 s-1 for sinapoyl-CoA (isoform CCR19, at pH 6.3 and 30°C) [Park 2017]; 10 mM-1 s-1 for 4-coumaroyl-CoA (isoform CCR19, at pH 6.3 and 30°C) [Park 2017]; 12.8 mM-1 s-1 for feruloyl-CoA (isoform CCR21, at pH 6.3 and 30°C) [Park 2017]; 23.5 mM-1 s-1 for feruloyl-CoA (isoform CCR20, at pH 6.3 and 30°C) [Park 2017]
Function in Oryza sativa Japonica Group: malfunction (truncated enzyme lines (CCR-3, CCR-7 and CCR-12) show marked reduction in guaiacyl lignin which is reduced by 10.2% in both CCR-3 and CCR-7, and 9.3% in CCR-12. The down-regulation of lignin leads to significant increase in total phenolics content than the wild type control) [Ponniah 2017]; physiological function (isoform CCR20 is primarily involved in developmental deposition of lignins in secondary cell walls) [Park 2017]
Expression in Oryza sativa Japonica Group: up-regulated (the expressions of isoforms CCR17 and 21 are induced in response to biotic and abiotic stresses, such as Magnaporthe grisea and Xanthomonas oryzae pv. oryzae infections, UV-irradiation and high salinity (250 mM NaCl)) [Park 2017]
Source tissue in Oryza sativa Japonica Group: leaf [Park 2017]; panicle (highest expression of isoform CCR19) [Park 2017]; root (highest expression of isoform CCR20 and CCR21) [Park 2017]; shoot (highest expression of isoform CCR17) [Park 2017]; stem [Park 2017]
Subunits in Oryza sativa Japonica Group: x * 37900, isoform CCR17, calculated from amino acid sequence [Park 2017]; x * 37900, isoform CCR21, calculated from amino acid sequence [Park 2017]; x * 38600, isoform CCR19, calculated from amino acid sequence [Park 2017]; x * 38700, isoform CCR20, calculated from amino acid sequence [Park 2017]
Cloning in Oryza sativa Japonica Group: isoforms CCR17, CCR19, CCR20, and CCR21 are expressed in Escherichia coli BL21(DE3) cells [Park 2017]
Purification in Oryza sativa Japonica Group: Ni-NTA agarose column chromatography [Park 2017]
Names used in Oryza sativa Japonica Group: CCR12 (isoform) [Ponniah 2017]; CCR3 (isoform) [Ponniah 2017]; CCR7 (isoform) [Ponniah 2017]; cinnamoyl CoA reductase [Ponniah 2017]; CCR17 (isoform) [Park 2017]; CCR19 (isoform) [Park 2017]; CCR20 (isoform) [Park 2017]; CCR21 (isoform) [Park 2017]

Protein in Selaginella moellendorffii: A0A1V0HSA2 [Chao 2017b]
Substrates and products in Selaginella moellendorffii: 4-coumaroyl-CoA + NADPH + H+ -> 4-coumaraldehyde + CoA + NADP+ [Chao 2017b]; caffeoyl-CoA + NADPH + H+ -> caffeylaldehyde + NADP+ [Chao 2017b]; feruloyl-CoA + NADPH + H+ -> coniferaldehyde + CoA + NADP+ [Chao 2017b]; feruloyl-CoA + NADPH + H+ -> coniferaldehyde + CoA + NADP+ (preferred substrate of isoform CCR1) [Chao 2017b]; sinapoyl-CoA + NADPH + H+ -> sinapaldehyde + CoA + NADP+ [Chao 2017b]; sinapoyl-CoA + NADPH + H+ -> sinapaldehyde + CoA + NADP+ (preferred substrate of isoform CCR2-1) [Chao 2017b]
Cofactors in Selaginella moellendorffii: NADPH [Chao 2017b]
KM in Selaginella moellendorffii: 0.02759 mM for feruloyl-CoA (isoform CCR1, pH and temperature not specified in the publication) [Chao 2017b]; 0.05092 mM for sinapoyl-CoA (isoform CCR2-1, pH and temperature not specified in the publication) [Chao 2017b]; 0.05581 mM for 4-coumaroyl-CoA (isoform CCR1, pH and temperature not specified in the publication) [Chao 2017b]; 0.11608 mM for 4-coumaroyl-CoA (isoform CCR2-1, pH and temperature not specified in the publication) [Chao 2017b]; 0.13699 mM for feruloyl-CoA (isoform CCR2-1, pH and temperature not specified in the publication) [Chao 2017b]; 0.15233 mM for caffeoyl-CoA (isoform CCR2-1, pH and temperature not specified in the publication) [Chao 2017b]; 0.28301 mM for caffeoyl-CoA (isoform CCR1, pH and temperature not specified in the publication) [Chao 2017b]; 0.56836 mM for sinapoyl-CoA (isoform CCR1, pH and temperature not specified in the publication) [Chao 2017b]
kcat in Selaginella moellendorffii: 0.031 s-1 for 4-coumaroyl-CoA (mutant S123T of isoform CCR1, pH and temperature not specified in the publication) [Chao 2017b]; 0.052 s-1 for sinapoyl-CoA (mutant S123T of isoform CCR1, pH and temperature not specified in the publication) [Chao 2017b]; 0.093 s-1 for caffeoyl-CoA (mutant S123T of isoform CCR1, pH and temperature not specified in the publication) [Chao 2017b]; 0.136 s-1 for feruloyl-CoA (mutant S123T of isoform CCR1, pH and temperature not specified in the publication) [Chao 2017b]; 0.232 s-1 for 4-coumaroyl-CoA (isoform CCR2-1, pH and temperature not specified in the publication) [Chao 2017b]; 0.24 s-1 for feruloyl-CoA (isoform CCR2-1, pH and temperature not specified in the publication) [Chao 2017b]; 0.261 s-1 for sinapoyl-CoA (isoform CCR2-1, pH and temperature not specified in the publication) [Chao 2017b]; 0.289 s-1 for feruloyl-CoA (isoform CCR1, pH and temperature not specified in the publication) [Chao 2017b]; 0.324 s-1 for 4-coumaroyl-CoA (isoform CCR1, pH and temperature not specified in the publication) [Chao 2017b]; 0.326 s-1 for caffeoyl-CoA (isoform CCR2-1, pH and temperature not specified in the publication) [Chao 2017b]; 0.559 s-1 for caffeoyl-CoA (isoform CCR1, pH and temperature not specified in the publication) [Chao 2017b]; 0.829 s-1 for sinapoyl-CoA (isoform CCR1, pH and temperature not specified in the publication) [Chao 2017b]
kcat/KM in Selaginella moellendorffii: 1.5 mM-1 s-1 for sinapoyl-CoA (isoform CCR1, pH and temperature not specified in the publication) [Chao 2017b]; 1.8 mM-1 s-1 for feruloyl-CoA (isoform CCR2-1, pH and temperature not specified in the publication) [Chao 2017b]; 2 mM-1 s-1 for caffeoyl-CoA (isoform CCR1, pH and temperature not specified in the publication) [Chao 2017b]; 2 mM-1 s-1 for 4-coumaroyl-CoA (isoform CCR2-1, pH and temperature not specified in the publication) [Chao 2017b]; 2.2 mM-1 s-1 for caffeoyl-CoA (isoform CCR2-1, pH and temperature not specified in the publication) [Chao 2017b]; 4.3 mM-1 s-1 for 4-coumaroyl-CoA (isoform CCR1, pH and temperature not specified in the publication) [Chao 2017b]; 5.2 mM-1 s-1 for sinapoyl-CoA (isoform CCR2-1, pH and temperature not specified in the publication) [Chao 2017b]; 10.5 mM-1 s-1 for feruloyl-CoA (isoform CCR1, pH and temperature not specified in the publication) [Chao 2017b]
Variants in Selaginella moellendorffii: S123T (the mutant shows reduced activity compared to the wild type enzyme) [Chao 2017b]
Subunits in Selaginella moellendorffii: x * 36000, SDS-PAGE [Chao 2017b]
pH optimum in Selaginella moellendorffii: 6 [Chao 2017b]; 6.5-7 [Chao 2017b]
Temperature optimum in Selaginella moellendorffii: 30 °C [Chao 2017b]; 50 °C [Chao 2017b]
Temperature range in Selaginella moellendorffii: 10-60 °C (the enzyme activity is optimal at 30°C, with a steep decrease when the reaction is performed at 40°C. Isoform CCR1 exhibits relatively high activity at low temperature) [Chao 2017b]; 10-60 °C (the enzyme shows approximately 50% activity at 60°C, approximately 5.3% activity at 20°C and no activity at 10°C) [Chao 2017b]
Cloning in Selaginella moellendorffii: expressed in Escherichia coli M15 cells [Chao 2017b]
Purification in Selaginella moellendorffii: Ni-NTA agarose column chromatography [Chao 2017b]
Names used in Selaginella moellendorffii: CCR1 (isoform) [Chao 2017b]; CCR2-1 (isoform) [Chao 2017b]

References:
[Lauvergeat 2001] Lauvergeat, V.; Lacomme, C.; Lacombe, E.; Lasserre, E.; Roby, D.; Grima-Pettenati, J. Two cinnamoyl-CoA reductase (CCR) genes from Arabidopsis thaliana are differentially expressed during development and in response to infection with pathogenic bacteria (2001), Phytochemistry, 57, 1187-1195.
[Laskar 2006] Laskar, D.D.; Jourdes, M.; Patten, A.M.; Helms, G.L.; Davin, L.B.; Lewis, N.G. The Arabidopsis cinnamoyl CoA reductase irx4 mutant has a delayed but coherent (normal) program of lignification (2006), Plant J., 48, 674-686.
[Baltas 2005] Baltas, M.; Lapeyre, C.; Bedos-Belval, F.; Maturano, M.; Saint-Aguet, P.; Roussel, L.; Duran, H.; Grima-Pettenati, J. Kinetic and inhibition studies of cinnamoyl-CoA reductase 1 from Arabidopsis thaliana (2005), Plant Physiol. Biochem., 43, 746-753.
[Ralph 2008] Ralph, J.; Kim, H.; Lu, F.; Grabber, J.H.; Leple, J.C.; Berrio-Sierra, J.; Derikvand, M.M.; Jouanin, L.; Boerjan, W.; Lapierre, C. Identification of the structure and origin of a thioacidolysis marker compound for ferulic acid incorporation into angiosperm lignins (and an indicator for cinnamoyl CoA reductase deficiency) (2008), Plant J., 53, 368-379.
[Mir Derikvand 2008] Mir Derikvand, M.; Sierra, J.B.; Ruel, K.; Pollet, B.; Do, C.T.; Thevenin, J.; Buffard, D.; Jouanin, L.; Lapierre, C. Redirection of the phenylpropanoid pathway to feruloyl malate in Arabidopsis mutants deficient for cinnamoyl-CoA reductase 1 (2008), Planta, 227, 943-956.
[Li 2016] Li, J.; Fan, F.; Wang, L.; Zhan, Q.; Wu, P.; Du, J.; Yang, X.; Liu, Y. Cloning and expression analysis of cinnamoyl-CoA reductase (CCR) genes in sorghum (2016), PeerJ, 4, e2005 .
[Xue 2015] Xue, J.; Luo, D.; Xu, D.; Zeng, M.; Cui, X.; Li, L.; Huang, H. CCR1, an enzyme required for lignin biosynthesis in Arabidopsis, mediates cell proliferation exit for leaf development (2015), Plant J., 83, 375-387 .
[Sattler 2017] Sattler, S.A.; Walker, A.M.; Vermerris, W.; Sattler, S.E.; Kang, C. Structural and biochemical characterization of cinnamoyl-CoA reductases (2017), Plant Physiol., 173, 1031-1044 .
[Ponniah 2017] Ponniah, S.; Shang, Z.; Akbudak, M.; Srivastava, V.; Manoharan, M. Down-regulation of hydroxycinnamoyl CoA shikimate hydroxycinnamoyl transferase, cinnamoyl CoA reductase, and cinnamyl alcohol dehydrogenase leads to lignin reduction in rice (Oryza sativa L. ssp. japonica cv. Nipponbare) (2017), Plant Biotechnol. Rep., 11, 17-27 .
[Park 2017] Park, H.L.; Bhoo, S.H.; Kwon, M.; Lee, S.W.; Cho, M.H. Biochemical and expression analyses of the rice cinnamoyl-CoA reductase gene family (2017), Front. Plant Sci., 8, 2099 .
[De Meester 2018] De Meester, B.; de Vries, L.; Oezparpucu, M.; Gierlinger, N.; Corneillie, S.; Pallidis, A.; Goeminne, G.; Morreel, K.; De Bruyne, M.; De Rycke, R.; Vanholme, R.; Boerjan, W. Vessel-specific reintroduction of CINNAMOYL-COA REDUCTASE1 (CCR1) in dwarfed ccr1 mutants restores vessel and xylary fiber integrity and increases biomass (2018), Plant Physiol., 176, 611-633 .
[Chao 2017b] Chao, N.; Li, S.; Li, N.; Qi, Q.; Jiang, W.T.; Jiang, X.N.; Gai, Y. Two distinct cinnamoyl-CoA reductases in Selaginella moellendorffii offer insight into the divergence of CCRs in plants (2017), Planta, 246, 33-43 .